C1b-C8x:*-*:C5a+C5a-C8y+C8y; C5a-C8y:*-*:C1b+C8y+O5a-C8x+C8y+O1a; C5a-C8y:O5a+*-*+N5x:C1b+C6a-C8x+C6a; N1a-N5x:*-C8y:C8y-C8y
KEGG reaction class RC00930 (atom-type changes at the reaction centre, the different atoms and the matched atoms)

Substrate-product pairs
* 4-(2-Aminophenyl)-2,4-dioxobutanoate / 4-Hydroxy-2-quinolinecarboxylic acid
* Xanthurenic acid / 4-(2-Amino-3-hydroxyphenyl)-2,4-dioxobutanoate
* 4-(2-Amino-5-hydroxyphenyl)-2,4-dioxobutanoate / 6-Hydroxykynurenate

Reactions
* 4-(2-Aminophenyl)-2,4-dioxobutanoate <=> 4-Hydroxy-2-quinolinecarboxylic acid + H2O (R03445)
* Xanthurenic acid + H2O <=> 4-(2-Amino-3-hydroxyphenyl)-2,4-dioxobutanoate (R03954)
* 4-(2-Amino-5-hydroxyphenyl)-2,4-dioxobutanoate <=> 6-Hydroxykynurenate + H2O (R04914)

Pathways
* Tryptophan metabolism (rn00380)
* Metabolic pathways (rn01100)
